DCLK1: pathway-derived functional interactions
Reactome functional interaction network. Organism: Homo sapiens.

- DCLK1 is acted on by [expression control] EP300.